Relations of Homo sapiens MCM2 in Comparative Toxicogenomics Database, through Pathway Commons
This database curates links between chemicals and genes. Its gene-to-gene pairs are inferred by rule, often only because both genes are linked to the same chemical, so the cited papers may not show a direct effect.

MCM2 has its expression controlled by EGF [PMID 24758408]; INS [PMID 28628672]; NOG [PMID 27188386].
MCM2 has its state changed by ABCC1 [PMID 12018890, 23052202, 26598702]; AQP9 [PMID 15336539, 16968895, 19100828, 23563754, 25953102, 26598702]; CSF3 [PMID 22940758, 26598702]; SLC2A1 [PMID 17064664, 26598702].
MCM2 is affected by 1-chloro-2,4-dinitrobenzene; 14-Deoxy-11,12-didehydroandrographolide [PMID 22101062]; 17beta-estradiol [PMID 16474171, 17268063, 19167446, 24758408, 25210133, 27026707 and 1 more]; 2,2',4,4'-Tetrabromodiphenyl ether [PMID 31675489]; 2,3,7,8-tetrachlorodibenzodioxine [PMID 15667827, 20106945, 21496263, 21570461, 22574217, 26159488 and 1 more]; 2,3-dimethoxynaphthalene-1,4-dione [PMID 17547211]; 2-methylcholine [PMID 21179406]; 3,3',5,5'-tetrabromobisphenol A [PMID 31675489]; 3-isobutyl-1-methyl-7H-xanthine [PMID 28628672]; 4,4'-sulfonyldiphenol [PMID 31601247]; Arsenic Trioxide [PMID 17530438, 17547211, 25419056, 26598702]; Copper [PMID 20971185, 30911355]; Docetaxel [PMID 17562444]; Enterolactone [PMID 19167446]; FR900359 [PMID 37730182]; GW 3965 [PMID 31437187]; GW 4064 [PMID 31437187]; Glyphosate [PMID 31295307]; Mercury [PMID 17547211]; N-methyl-N'-nitro-N-nitrosoguanidine [PMID 12634122]; Nonylphenol [PMID 33516137]; PhIP [PMID 16120219]; Resveratrol [PMID 19167446]; Zinc deficiency [PMID 22171008]; acrolein [PMID 32699268].
MCM2 is affected by aflatoxin B1 [PMID 20106945, 22100608]; all-trans-retinoic acid [PMID 16249480, 18230668]; alpha-pinene [PMID 32699268]; anthra[1,9-cd]pyrazol-6(2H)-one [PMID 23770000]; antimony(0) [PMID 17547211]; azathioprine [PMID 22623647]; benzo[a]pyrene [PMID 16120219, 19770486, 20106945, 21632981, 30157460, 32234424]; benzo[a]pyrene diol epoxide I [PMID 20382639]; bicalutamide [PMID 15638997]; bis(2-chloroethyl) sulfide [PMID 25102026]; bis(2-ethylhexyl) phthalate [PMID 31163220]; bisphenol A [PMID 16474171, 17268063, 21786754, 25181051, 29027980, 29275510 and 6 more]; bisphenol F [PMID 28628672]; bleomycin A5 [PMID 21040473]; cadmium atom [PMID 17547211]; cadmium dichloride [PMID 17547211]; caffeine [PMID 35688186]; calcitriol [PMID 21592394]; cannabidiol [PMID 33244087, 34122009, 36519830]; chelator [PMID 30911355]; chlorpyrifos [PMID 32171938]; chromium atom [PMID 17547211]; cisplatin [PMID 16061661, 21151649, 27392435, 27594783]; cobalt dichloride [PMID 19320972]; copper(II) chloride [PMID 19789329].
MCM2 is affected by copper(II) oxide [PMID 25470785]; copper(II) sulfate [PMID 19549813]; coumarin [PMID 35688186]; coumestrol [PMID 19167446]; cryptolepine [PMID 16120219]; cyclosporin A [PMID 20106945, 21632981, 25562108]; decabromodiphenyl ether [PMID 31675489]; dexamethasone [PMID 28628672]; dioxygen [PMID 26516004]; dipotassium bis[mu-tartrato(4-)]diantimonate(2-) trihydrate [PMID 17547211]; disulfiram [PMID 19789329]; dorsomorphin [PMID 27188386]; doxorubicin [PMID 29803840]; endosulfan [PMID 26159488]; estrogen [PMID 18204794]; etoposide [PMID 16120219]; fulvestrant [PMID 31601247]; genistein [PMID 16474171]; geraniol [PMID 27683099]; indometacin [PMID 28628672]; ivermectin [PMID 32959892]; lead(0) [PMID 19921347]; lithium chloride [PMID 17440966]; malathion [PMID 18204794]; microcystin-LR [PMID 36115647].
MCM2 is affected by nickel atom [PMID 25583101]; nickel dichloride [PMID 17312168]; niclosamide [PMID 28284560, 29031202]; ozone [PMID 32699268]; paraquat [PMID 34097952]; parathion [PMID 17390078, 18204794]; phenethyl isothiocyanate [PMID 26678675]; phenobarbital [PMID 19159669]; phenylmercury acetate [PMID 26272509, 27188386]; polychlorobiphenyl [PMID 16474171]; potassium dichromate [PMID 17547211]; propanal [PMID 26079696]; quercetin [PMID 23727915, 35688186]; sodium arsenite [PMID 12760830, 28595984, 29301061, 29361514, 34032870]; sulindac sulfide [PMID 16184548]; sunitinib [PMID 31533062]; tert-butyl hydroperoxide [PMID 15336504]; testosterone [PMID 21592394]; thapsigargin [PMID 22378314]; trichloroethene [PMID 26018768]; trichostatin A [PMID 15901671, 23770000]; troglitazone [PMID 19140230]; tunicamycin [PMID 22378314]; urethane [PMID 28818685]; volatile organic compound [PMID 32699268].
MCM2 is affected by zoledronic acid [PMID 17562444, 28871336].